Category: COMPLEMENT
Organism: Homo sapiens
Source: CellChatDB complex, pathway

Members (6):
C3, C3AR1, C4A, C5, C5AR1, CR2